MNXR178641: TRANS-RXN-146.cp

Reaction: O-polysaccharide (MNXM65199) [side 1] = O-polysaccharide (MNXM65199) [side 2]
Mass and charge balanced. Transport between compartments.
Compounds:
- O-polysaccharide (MNXM65199; chebi:64637)

The same reaction in each source database:
- ModelSEED rxn29059 (TRANS-RXN-146.cp): O-Antigens [inside] = O-Antigens [outside]
